Subunit: MUC1
Organism: Homo sapiens

Complexes listed under this subunit:
1. MUC1 x2 [PDB; PDB:8s6v, PDB:5t6p, PDB:2acm, PDB:7vaz, PDB:7v8q, PDB:6bsb, PDB:8s6k, PDB:8p6i]